HEDGEHOG SIGNALING IN CHOLANGIOCYTES
HEDGEHOG SIGNALING IN CHOLANGIOCYTES. Alessia Omenetti, et al. Curr Opin Gastroenterol. ;27(3):268-275. PMC3636549, Figure 2

(A) PATHWAY OFF. In absence of Hedgehog ligands (Hh), Patched (Ptc), a membrane-spanning receptor on the surface of Hh-responsive cells, keeps the co-receptor Smoothened (Smo) in its inactive form. “Free”-Ptc silences the Smo-dependent down-stream intracellular signaling, and Hh-regulated transcription factors undergo multiple phosphorylations, leading to their inactivation and proteasome degradation. Thus, nuclear translocation of Hh-regulated transcription factors is prevented, and the pathway is OFF. (B) PATHWAY ON. When the extracellular microenviroment becomes enriched with soluble HH ligands, they bind to the receptor PTC and this interaction SMO, which turns into its active form. Activation of Smo inhibits Hh transcription factor degradation, leading to an intracellular signaling cascade that ultimately drives the activation and nuclear translocation of Gli family zinc-finger transcription factors, which induce the expression of Hh target genes (e.g. Glis, Ptc, Smo and Hh interactive protein, Hhip).

Automatic matches of the figure's words to Homo sapiens gene names (unchecked): SMO, GLI1, GLI2, HHIP
